tmem65 (ZFIN:ZDB-GENE-081022-99)
GO-CAM causal activity model. Organism: Danio rerio.

Annotated activities:
- tmem65 has no recorded molecular function [GO_REF:0000015]
- tmem65 acts causally upstream of or within cardiac ventricle development [PMID 26403541]
- tmem65 acts causally upstream of or within heart development [PMID 26403541]